Organism: Homo sapiens
Source: TRRUST v2
Content: regulatory links found by sentence-based text mining and checked by hand

Activated targets (4):
- VCAM1 (vascular cell adhesion molecule 1): PMID 19281832
- TGIF1 (TGFB induced factor homeobox 1): PMID 17610967
- TGIF2 (TGFB induced factor homeobox 2): PMID 17610967
- PTGS2 (prostaglandin-endoperoxide synthase 2): PMID 18820298

Repressed targets (9):
- HOXB13 (homeobox B13): PMID 19013255
- MMP13 (matrix metallopeptidase 13): PMID 17656568, 19423655
- RUNX2 (RUNX family transcription factor 2): PMID 19509297
- IL10 (interleukin 10): PMID 17610967
- CDKN1A (cyclin dependent kinase inhibitor 1A): PMID 18632985
- VEGFA (vascular endothelial growth factor A): PMID 19509297
- WT1 (WT1 transcription factor): PMID 18064385
- CDKN2A (cyclin dependent kinase inhibitor 2A): PMID 18558095
- MEF2A (myocyte enhancer factor 2A): PMID 17179159, 10748098

Targets reported both ways (1):
- JUN (Jun proto-oncogene, AP-1 transcription factor subunit): PMID 10523670

Targets, direction not stated (10):
- PTPA (protein phosphatase 2 phosphatase activator): PMID 18045992
- RECK (reversion inducing cysteine rich protein with kazal motifs): PMID 22781396
- HDAC3 (histone deacetylase 3): PMID 11804585
- SMAD4 (SMAD family member 4): PMID 23817620
- CA9 (carbonic anhydrase 9): PMID 20110259
- PTGES (prostaglandin E synthase): PMID 19115247
- SLC2A4 (solute carrier family 2 member 4): PMID 23899560
- KLF4 (KLF transcription factor 4): PMID 21118993
- ATF4 (activating transcription factor 4): PMID 24308964
- IL5 (interleukin 5): PMID 16922677

Transcription factor: HDAC4 (histone deacetylase 4)
